Reaction: alpha-D-mannose 6-phosphate + phosphoenolpyruvate + H2O = 2-keto-3-deoxy-D-glycero-D-galactononic acid 9-phosphate + phosphate
Mass and charge balanced.
Compounds:
- alpha-D-mannose 6-phosphate (MNXM1364108; chebi:60332), C6H11O9P, charge -2, SMILES O=P([O-])([O-])OC[C@H]1O[C@H](O)[C@@H](O)[C@@H](O)[C@@H]1O
- phosphoenolpyruvate (MNXM73; chebi:58702), C3H2O6P, charge -3, SMILES C=C(OP(=O)([O-])[O-])C(=O)[O-]
- H2O (WATER; mnx:WATER), H2O, charge 0, SMILES [H]O[H]
- 2-keto-3-deoxy-D-glycero-D-galactononic acid 9-phosphate (MNXM9850; biggM:kdnp), C9H14O12P, charge -3, SMILES O=C([O-])C(=O)C[C@H](O)[C@@H](O)[C@@H](O)[C@H](O)[C@@H](O)COP(=O)([O-])[O-]
- phosphate (MNXM9; chebi:43474), HO4P, charge -2, SMILES [H]OP(=O)([O-])[O-]

The same reaction in each source database:
- BiGG: Phosphate + 2-keto-3-deoxy-D-glycero-D-galactononic acid 9-phosphate = H2O H2O + D-Mannose 6-phosphate + Phosphoenolpyruvate

Names: N-Acetylneuraminate 9-phosphate pyruvate-lyase (pyruvate-phosphorylating)

Source identifiers: BiGG ACNAM9PL2
MetaNetX MNXR95289
